# Homostachydrine
KEGG compound C08283

## Properties
  Formula: C8H15NO2
  Exact mass: 157.1103
  Mol weight: 157.21

## Classification
  Phytochemical compounds > Alkaloids > Alkaloids derived from ornithine > Pyrrolidine alkaloids

## Cross-references
  CAS: 1195-94-4
  PubChem: 10481
  KNApSAcK: C00001367
  NIKKAJI: J2.366.134I
